Relations of Homo sapiens 2'-deoxyinosine-5'-diphosphate in INOH, through Pathway Commons
Pathway Commons derived these pairs by rule from the database's reactions. Any PMIDs belong to those reactions, and may not test the pair. Where INOH names a whole class, such as kinases, every member is listed, tested or not.

2'-deoxyinosine-5'-diphosphate is produced from ADP.